Pathway: D-glycero-D-manno-heptose 7-phosphate biosynthesis
Organism: Vibrio vulnificus (strain CMCP6)

Class: Carbohydrate biosynthesis

Sub-pathway: D-glycero-alpha-D-manno-heptose 7-phosphate and D-glycero-beta-D-manno-heptose 7-phosphate from sedoheptulose 7-phosphate
Step 1 of 1: Phosphoheptose isomerase, gene gmhA (VV1_1897), UniProt Q8DBC5, EC 5.3.1.28
  2 D-sedoheptulose 7-phosphate = D-glycero-alpha-D-manno-heptose 7-phosphate + D-glycero-beta-D-manno-heptose 7-phosphate [RHEA:27489]
  Cofactors: Zn(2+)
  Location: Cytoplasm
  Function: Catalyzes the isomerization of sedoheptulose 7-phosphate in D-glycero-D-manno-heptose 7-phosphate.
  Evidence for the pathway: by sequence model
